unm_tc327c (ZFIN:ZDB-GENE-070117-608)
GO-CAM causal activity model. Organism: Danio rerio.

Annotated activities:
- ZDB-GENE-070117-608 acts causally upstream of or within pigmentation [PMID 9007256]